EC 6.3.2.3: glutathione synthase (BRENDA) (part 6 of 6)
Reaction: ATP + gamma-L-glutamyl-L-cysteine + glycine = ADP + phosphate + glutathione

De Jesus, M.C.; Ingle, B.L.; Barakat, K.A.; Shrestha, B.; Slavens, K.D.; Cundari, T.R.; Anderson, M.E. The role of strong electrostatic interactions at the dimer interface of human glutathione synthetase (2014), Protein J., 33, 403-409 .
Organisms: Homo sapiens
Protein: GSS (P48637)
Natural substrates and products: ATP + gamma-L-glutamyl-L-cysteine + glycine -> ADP + phosphate + glutathione
Substrates and products: ATP + L-gamma-glutamyl-L-alpha-aminobutyrate + glycine -> ADP + L-gamma-glutamyl-L-alpha-aminobutyryl-glycine (gamma-GluABA, an analogue of gamma-L-glutamyl-L-cysteine (gamma-GC) with the same activity and kinetic properties as gamma-GC)
Cofactors: ATP
Metals and ions: Mg2+ (required)
Function: malfunction (patients with genetic deficiencies in hGS suffer from a variety of symptoms, most notably hemolytic anemia and neurological disorders. Deficiencies of GSH are associated with a variety of diseases including Parkinson's disease, Alzheimer's disease, Lou Gehrig's disease, diabetes, cystic fibrosis, and HIV/AIDS. In the R221A mutant, the interchain salt bridge and hydrogen bonds between R221 and D24 are broken, and a new salt bridge forms between R34 and D24); the obligate homodimer human glutathione synthetase (hGS) provides an ideal system for exploring the role of protein-protein interactions in the structural stability, activity and allostery of enzymes. The two subunits interact at a relatively small dimer interface dominated by electrostatic interactions between residues S42, R221, and D24, these residues are crucial to function of hGS. While the ionic hydrogen bonds and salt bridges between S42, R221, and D24 do not mediate allosteric communication in hGS, these interactions have a dramatic impact on the activity and structural stability of the enzyme, molecular dynamics simulations, overview. Since D24 participates in two significant interactions (a salt bridge with R221 and an ionic hydrogen bond with S42), this residue plays the largest role in hGS activity and stability. Structure and stability comparisons of wild-type enzyme and mutant enzymes, overview; physiological function (regulation of hGS plays a critical role in maintaining the cellular glutathione levels required to relieve oxidative stress)
Variants: D24A (site-directed mutagenesis, the mutant shows a slight increase in catalytic efficiency compared to wild-type enzyme); structure and stability comparisons of wild-type enzyme and mutant enzymes, overview; R221A (site-directed mutagenesis, the mutant shows a slight increase in catalytic efficiency compared to wild-type enzyme, the R221A mutation also has a large impact on the intrachain bonding structure); S42A (site-directed mutagenesis, the mutant shows a slight increase in catalytic efficiency compared to wild-type enzyme)
Subunits: homodimer (the two active sites of hGS, which are 40 A apart, display allosteric modulation by the substrate gamma-glutamylcysteine (gamma-GC) during the synthesis of glutathione, a key cellular antioxidant. The two subunits interact at a relatively small dimer interface dominated by electrostatic interactions between residues S42, R221, and D24. While the ionic hydrogen bonds and salt bridges between S42, R221, and D24 do not mediate allosteric communication in hGS, these interactions have a dramatic impact on the activity and structural stability of the enzyme. hGS residues S42, R221 and D24 have hydrogen bonding and ionic interactions across the dimer interface decrease activity, maintain negative cooperativity, increase L-gamma-glutamyl-L-alpha-aminobutyrate affinity, and increase catalytic efficiency when mutated to alanine)
pH optimum: 8.2 (assay at)
Temperature optimum: 25 °C (assay at)
Thermal stability: 39.3 °C (mutant D24A enzyme,unfolding or transition midpoint (Tm)); 42.5 °C (mutant R221A enzyme, unfolding or transition midpoint (Tm)); 49.7 °C (mutant S42A enzyme, unfolding or transition midpoint (Tm)); 60.3 °C (wild-type enzyme unfolding or transition midpoint (Tm))
Storage: 4°C, when stored in 20 mM Tris-Cl and 1 mM EDTA, pH 8.6, in sterile cryogenic tubes at 4°C, the recombinant hGS dimer interface mutant enzymes lose activity in the 30 hours after purification. Both R221A and D24A lose activity in a biphasic manner within a few hours: D24A loses 30% of activity in 4 hours, while the activity of R221A decreases by 20% in 7.5 hours
Crystal structure: analysis of the dimeric enzyme, PDB ID 2HGS
Cloning: gene GSS, sequence comparisons, recombinant expression of N-terminally His6-tagged enzyme in Escherichia coli strain BL21(DE3), subcloning in Escherichia coli strain XL1 Blue
Purification: recombinant His6-tagged enzyme from Escherichia coli strain BL21(DE3) by nickel affinity chromatography
Names used: GSS; hGS